A drug

[Properties]
* Formula: (C3H4O2)n

[Efficacy]
* Pharmaceutic aid (emulsifying, suspending)

Name of this drug: Carbomer 940 (NF)
KEGG drug D03395
Also called: Polyacrylic acid

[Comment]
* The viscosity of a neutralized 0.5 percent aqueous dispersion of Carbomer 940 is between 40,000 and 60,000 centipoises.
* Polymer of 2-propenoic acid, cross-linked with allyl ethers of pentaerythritol.

[Cross-references]
* PubChem: 47205836
* LigandBox: D03395
